LUZP6 (Homo sapiens): relations recorded in Comparative Toxicogenomics Database

LUZP6 is affected by bisphenol A [PMID 25047013, 31601247]; paraoxon [PMID 24413757]; valproic acid [PMID 29154799].